Slc1a1 localization
GO-CAM causal activity model. Organism: Mus musculus, Homo sapiens, Rattus norvegicus.
Gene products: Eps15, Gria1, NUMB, Numb, SLC1A1, Slc1a1, Slc1a2, Slc1a3, Slc1a6, Slc1a7, Slc7a13

Activities:
1. activity of Slc1a1 [direct assay: PMID 22539860]
   occurs in: neuronal cell body [PMID 22539860]; hippocampus [PMID 22539860]
2. activity of Slc1a1 [direct assay: PMID 22539860]
   occurs in: hippocampus [PMID 22539860]; dendrite [PMID 22539860]
3. activity of Slc1a1 [direct assay: PMID 24412196]
   occurs in: plasma membrane [PMID 24412196]; hippocampus [PMID 24412196]
4. activity of Slc1a2 [direct assay: PMID 15187084]
   is causally upstream of or within step 5 (L-glutamate import across plasma membrane) [direct assay: PMID 15187084]
5. L-glutamate import across plasma membrane
   PMID:15187084 ; Primary Cortical Cultures ; Na+ -dependent [ 3 H]glutamate uptake
6. activity of Eps15 [mutant phenotype: PMID 17868307]
   is causally upstream of or within step 7 (regulation of protein localization) [mutant phenotype: PMID 17868307]
7. regulation of protein localization
   input: Slc1a1 [PMID 17868307]
8. activity of NUMB [mutant phenotype: PMID 27358480]
   is causally upstream of or within step 9 (regulation of endocytosis) [mutant phenotype: PMID 27358480]
9. regulation of endocytosis
   input: SLC1A1 [PMID 27358480]
10. activity of Slc1a1 [direct assay: PMID 12710013]
   occurs in: synapse [PMID 12710013]
   PMID:12710013 ; Synaptic nests ; mouse cochlear nucleus
11. activity of Slc1a1 [direct assay: PMID 15009636, PMID 20357106]
   occurs in: cell surface [PMID 15009636, PMID 20357106]
12. activity of Slc1a1 [direct assay: PMID 15471567]
   occurs in: plasma membrane [PMID 15471567]
   PMID:15471567 ; mouse glutamate transporters were expressed in the oocytes and targeted to the cell membrane
13. activity of Slc1a3 [author statement supported by traceable reference: PMID 16600856]
   occurs in: plasma membrane [PMID 16600856]
   glial Muller cells
14. activity of Slc1a2 [author statement supported by traceable reference: PMID 16600856]
   occurs in: plasma membrane [PMID 16600856]
   on cones and diverse bipolar cells
15. activity of Slc1a1 [author statement supported by traceable reference: PMID 16600856]
   occurs in: plasma membrane [PMID 16600856]
   on horizontal cells
16. activity of Slc1a1 [direct assay: PMID 17715130]
   occurs in: plasma membrane [PMID 17715130]
   on horizontal cells
17. activity of Slc1a7 [author statement supported by traceable reference: PMID 16600856]
   occurs in: plasma membrane [PMID 16600856]
   on rods and some bipolar cells
18. activity of Slc1a1 [direct assay: PMID 20357106]
   occurs in: recycling endosome [PMID 20357106]
19. activity of Slc1a1 [direct assay: PMID 20357106]
   occurs in: cytoplasm [PMID 20357106]
20. activity of Gria1 [direct assay: PMID 24412196]
   occurs in: hippocampus [PMID 24412196]
21. activity of Slc7a13 [direct assay: PMID 26739563]
   occurs in: apical plasma membrane [PMID 26739563]
   mouse kidney
22. activity of Slc1a1 [direct assay: PMID 26739563]
   occurs in: apical plasma membrane [PMID 26739563]
   EAAC1 immunoreactivity was detected at the apical membranes of tubules by SIM
23. protein binding, enabled by SLC1A1 [physical interaction: PMID 27358480]
24. protein binding, enabled by Numb [physical interaction: PMID 27358480]
25. protein binding, enabled by Slc1a1 [physical interaction: PMID 27358480]
26. activity of Slc1a6 [direct assay: PMID 12951653]
   Double-labeled fluorescent immunostaining and confocal image analysis indicated that EAAT4-like ir colocalizes with an astrocytic marker, glial fibrillary acidic protein (GFAP). The astrocytic localization of EAAT4 was further confirmed in astrocyte cultures by double-labeled fluorescent immunocytochemistry and Western blotting
Other statements:
- SLC1A1 (located in apical part of cell) [direct assay: PMID 27358480]
- SLC1A1 (located in axon terminus) [direct assay: PMID 9409715]
- SLC1A1 (located in neuronal cell body) [direct assay: PMID 9409715]
- SLC1A1 (located in recycling endosome) [direct assay: PMID 27358480]
- SLC1A1 (located in synapse) [direct assay: PMID 9409715]
- Slc1a1 (located in axon terminus) [direct assay: PMID 9409715]
- Slc1a1 (located in cell surface) [direct assay: PMID 15187084]
- Slc1a1 (located in cell surface) [direct assay: PMID 17868307]
- Slc1a1 (located in dendrite) [direct assay: PMID 9409715]
- Slc1a1 (located in endosome) [direct assay: PMID 17868307]
- Slc1a1 (located in intestine) [direct assay: PMID 29303644]
- Slc1a1 (located in membrane raft) [direct assay: PMID 15187084]
- Slc1a1 (located in neuronal cell body) [direct assay: PMID 9409715]
- Slc1a1 (located in plasma membrane) [direct assay: PMID 17868307]
- Slc1a1 (located in plasma membrane) [direct assay: PMID 19364521]
- Slc1a1 (located in synapse) [direct assay: PMID 9409715]
- Slc1a1 (located in vesicle) [direct assay: PMID 17868307]
- Slc1a1 (located in vesicle) [direct assay: PMID 19364521]
- Slc1a2 (located in cell surface) [direct assay: PMID 15187084]
- Slc1a2 (located in forebrain) [direct assay: PMID 29303644]
- Slc1a2 (located in membrane raft) [direct assay: PMID 15187084]
- Slc1a2 (located in neuron projection terminus) [direct assay: PMID 12558972]
- Slc1a2 (located in plasma membrane) [direct assay: PMID 19364521]
- Slc1a2 (located in synapse) [direct assay: PMID 12558972]
- Slc1a2 (located in vesicle) [direct assay: PMID 19364521]
- Slc1a3 (located in cerebellum) [direct assay: PMID 29303644]
- Slc1a3 (located in synapse) [direct assay: PMID 12558972]
- plasma membrane (part of hippocampus) [direct assay: PMID 24412196]